Mannose and fructose metabolism

Organism: Toxoplasma gondii ME49
Source: Library of Apicomplexan Metabolic Pathways (LAMP)

The mannose and fructose metabolism pathway presented here is same as the MPMP pathway of same name (http://sites.huji.ac.il/malaria/maps/mannosemetpath.html). The genes for all the enzymes in this pathway are identified in Toxoplasma gondii genome. This pathway utilises fructose, a hexose (may be from host) and fructose-6-phosphate, a glycolysis intermediate for the production of important nucleotide sugars such as GDP-D-mannose and GDP-L-fucose. These compounds are essential substrates for glycosylphosphatidylinositol (GPI) anchor biosynthesis and synthesis of the anchors for N-glycans (N-glycans biosynthesis).

Sources and fates of metabolites:
- substrate beta-D-Fructose-6P, from Glycolysis
- product GDP-D-Mannose, used in N-glycan biosynthesis
- substrate beta-D-Fructose, from Starch and galactose metabolism, Host
- product GDP-L-Fucose, used in N-glycan biosynthesis
- substrate D-Mannose, from Host

Enzymes:
- GDP-L-fucose synthase; EC Number: 1.1.1.271; Gene id: TGME49_286220; Protein localisation: Nucleus; Localisation data source: Previous publication
- Hexokinase; EC Number: 2.7.1.1; Gene id: TGME49_265450; Protein localisation: Cytosol; Localisation data source: Apiloc; Previous publication
- Mannose-1-phosphate guanylyltransferase; EC Number: 2.7.7.13; Gene id: TGME49_257960; Protein localisation: Mitochondrion; Localisation data source: Previous publication
- GDP-mannose 4,6-dehydratase; EC Number: 4.2.1.47; Gene id: TGME49_238940; Protein localisation: Nucleus; Localisation data source: Previous publication
- Mannose-6-phosphate isomerase; EC Number: 5.3.1.8; Gene id: TGME49_260140
- Phosphomannomutase; EC Number: 5.4.2.8; Gene id: TGME49_239710; Protein localisation: Cytosol; Cytoskeleton; Localisation data source: GO annotation; Previous publication
